TC 1: Channels/Pores

Channel-type facilitators. Proteins in this category have transmembrane channels which consist largely of a-helical or b-strand-type spanners. Transport systems of this type catalyze facilitated diffusion (by an energy-independent process) by passage through a transmembrane aqueous pore or channel without evidence for a carrier-mediated mechanism. They do not exhibit stereospecificity but may be specific for a particular molecular species or class of molecules.

These include:

1.A. α-Type channels. Transmembrane channel proteins of this class are ubiquitously found in the membranes of all types of organisms from bacteria to higher eukaryotes. These transporters usually catalyze movement of solutes by an energy-independent process by passage through a transmembrane aqueous pore or channel without evidence for a carrier-mediated mechanism. These channel proteins usually consist largely of α-helical spanners, although β-strands may be present and may even contribute to the channel. Outer membrane porin-type channel proteins are excluded from this class and are instead included in class 1.B.

1.B. β-Barrel porins. These proteins form transmembrane pores that usually allow the energy independent passage of solutes across a membrane. The transmembrane portions of these proteins consist exclusively of β-strands which form a β-barrel. These porin-type proteins are found in the outer membranes of Gram-negative bacteria, mitochondria, plastids and possibly acid-fast Gram-positive bacteria.

1.C. Pore-forming toxins. These proteins/peptides are synthesized by one cell and secreted for insertion into the membrane of another cell where they form transmembrane pores. They may exert their toxic effects by allowing the free flow of electrolytes and other small molecules across the membrane, or they may allow entry into the target cell cytoplasm of a toxin protein that ultimately kills the cell. Both protein (large) and ribosomally synthesized peptide (small) toxins are included in this category.

1.D. Non-ribosomally synthesized channels. These molecules, often chains of L- and D-amino acids as well as other small molecular building blocks such as hydroxy acids (i.e., lactate), form oligomeric transmembrane ion channels. Voltage may induce channel formation by promoting assembly of the oligomeric transmembrane pore-forming structure. These depsipeptides are often made by bacteria and fungi as agents of biological warfare. Other substances, completely lacking amino acids, are also capable of channel-formation.

1.E. Holins. Holins consist of about forty distinct families of proteins that exhibit common structural and functional characteristics but which do not exhibit statistically significant sequence similarity between members of distinct families. They are encoded within the genomes of Gram-positive and Gram-negative bacteria as well as those of the bacteriophage of these organisms. Their primary function appears to be transport of murein hydrolases across the cytoplasmic membrane to the cell wall where these enzymes hydrolyze the cell wall polymer as a prelude to cell lysis. When chromosomally encoded, these enzymes are therefore autolysins. Holins may also facilitate leakage of electrolytes and nutrients from the cell cytoplasm, thereby promoting cell death. Some may catalyze export of nucleases.

1.A  α-Type Channels
1.B  β-Barrel Porins
1.C  Pore-Forming Toxins (Proteins and Peptides)
1.D  Non-Ribosomally Synthesized Channels
1.E  Holins
1.F  Vesicle Fusion Pores
1.G  Viral Fusion Pores
1.H  Paracellular Channels
1.I  Membrane-bounded Channels
1.J  Virion Egress Pyramidal Apertures